MNXR206640: reaction in the MetaNetX namespace

Reaction: 3-oxo-(10Z,13Z,16Z)-docosatrienoyl-CoA (MNXM1102112) + H(+) (MNXM1) + NADPH (MNXM738702) = 3(S)-hydroxy-10,13,16-all-cis-docosatrienoyl-CoA (MNXM1560349) + NADP(+) (MNXM5)
Mass and charge balanced.
Compounds:
- 3-oxo-(10Z,13Z,16Z)-docosatrienoyl-CoA (MNXM1102112; chebi:74426), C43H66N7O18P3S, charge -4, SMILES CCCCC/C=C\C/C=C\C/C=C\CCCCCCC(=O)CC(=O)SCCNC(=O)CCNC(=O)[C@H](O)C(C)(C)COP(=O)([O-])OP(=O)([O-])OC[C@H]1O[C@@H](N2C=NC3=C2N=CN=C3N)[C@H](O)[C@@H]1OP(=O)([O-])[O-]
- H(+) (MNXM1; mnx:PROTON), H, charge 1, SMILES [H+]
- NADPH (MNXM738702; chebi:57783), C21H26N7O17P3, charge -4, SMILES NC(=O)C1=CN([C@@H]2O[C@H](COP(=O)([O-])OP(=O)([O-])OC[C@H]3O[C@@H](N4C=NC5=C4N=CN=C5N)[C@H](OP(=O)([O-])[O-])[C@@H]3O)[C@@H](O)[C@H]2O)C=CC1
- 3(S)-hydroxy-10,13,16-all-cis-docosatrienoyl-CoA (MNXM1560349; vmhM:CE4844), C43H68N7O18P3S, charge -4, SMILES CCCCCC=CCC=CCC=CCCCCCCC(O)CC(=O)SCCN=C([O-])CCN=C([O-])C(O)C(C)(C)COP(=O)(O)OP(=O)(O)OCC1OC(N2C=NC3=C(N)N=CN=C32)C(O)C1OP(=O)([O-])[O-]
- NADP(+) (MNXM5; chebi:58349), C21H25N7O17P3, charge -3, SMILES NC(=O)C1=CC=C[N+]([C@@H]2O[C@H](COP(=O)([O-])OP(=O)([O-])OC[C@H]3O[C@@H](N4C=NC5=C4N=CN=C5N)[C@H](OP(=O)([O-])[O-])[C@@H]3O)[C@@H](O)[C@H]2O)=C1

The same reaction in each source database:
- VMH RE3166C: h + Nicotinamide adenine dinucleotide phosphate - reduced + 3-oxo-docosa-cis,cis,cis-10,13,16-trienoyl-CoA => Nicotinamide adenine dinucleotide phosphate + 3(S)-hydroxy-10,13,16-all-cis-docosatrienoyl-CoA
- VMH RE3166R: h + Nicotinamide adenine dinucleotide phosphate - reduced + 3-oxo-docosa-cis,cis,cis-10,13,16-trienoyl-CoA => Nicotinamide adenine dinucleotide phosphate + 3(S)-hydroxy-10,13,16-all-cis-docosatrienoyl-CoA
